N(6)-carboxymethyllysine
Mus musculus, Comparative Toxicogenomics Database, MeSH C048496

Effects on cell and tissue processes:
- [sodium arsenite results in increased carbohydrate metabolic process] which results in increased abundance of N(6)-carboxymethyllysine, in Liver (PMID 33933676)
